Virtual Cell model, repository virtualcell/vcdb: CM_PM12648679_MB1::Protein_synthesis_degradation

cloned from 'CM_PM12648679_MB1::Protein_synthesis_degradation' owned by user shreyasinha28
cloned from 'CM_PM12648679_MB1::Protein_synthesis_degradation' owned by user ModelBrick
cloned from 'Tyson_2003_1a' owned by user mblinov


Species
- R: initial 0
- S: initial t

Reactions
1. R_degradation: R => (nothing)
   rate = (Kf * R)
   with Kf = kd_R_degrad s-1, Kr = 0 uM.s-1
   in c0
2. R_synthesis: (nothing) => R
   modifier: S (raises the rate)
   rate = (k_R_synth * S)
   in c0

Parameters
k_R_synth = 1 s-1; kd_R_degrad = 5 s-1